superpathway of nicotine biosynthesis (MetaCyc pathway)

13 reactions in ModelSEED biochemistry, ordered through shared intermediates.

1. O2 + L-Aspartate => H2O2 + Iminoaspartate
  L-aspartate:oxygen oxidoreductase, rxn00338; EC 1.4.3.16
2. Glycerone-phosphate + Iminoaspartate => 2 H2O + Phosphate + H+ + Quinolinate
  glycerone phosphate:iminosuccinate alkyltransferase (cyclizing), rxn02988; EC 2.5.1.72
3. CO2 + PPi + Nicotinate ribonucleotide <=> 2 H+ + PRPP + Quinolinate
  Nicotinate-nucleotide:pyrophosphate phosphoribosyltransferase (carboxylating), rxn02402; EC 2.4.2.19
4. S-Adenosyl-L-methionine + Putrescine <=> S-Adenosyl-homocysteine + H+ + N-Methylputrescine
  S-Adenosyl-L-methionine:putrescine N-methyltransferase, rxn00854; EC 2.1.1.53
5. H2O + O2 + N-Methylputrescine => NH3 + H2O2 + 4-Methylaminobutanal
  R05334, rxn03639; EC 1.4.3.21, 1.4.3.22
6. 4-Methylaminobutanal => H2O + 1-Methylpyrrolinium
  R05335, rxn03640
7. 1-Methylpyrrolinium + 1,2-dihydropyrimidine <=> 3,6-dihydroxynicotine
  3,6-dihydroxynicotinate synthase, rxn23350
8. NADP + 3,6-dihydroxynicotine => NADPH + 3 H+ + Nicotine
  nicotine dehydrogenase, rxn23351
9. Nicotine => Nornicotine
  R06738, rxn04569
10. H2O + Nicotinate ribonucleotide => H+ + ribose-5-phosphate + Niacin
  RXN-8444.c, rxn24929; EC 3.2.2.-
11. NADPH + H+ + Niacin <=> NADP + 3,6-Dihydronicotinic acid
  nicotinate dehydrogenase, rxn23348
12. 2 H+ + 3,6-Dihydronicotinic acid => CO2 + 1,2-dihydropyrimidine
  3,6-dihydronicotinate decarboxylase, rxn23349
13. 2 O2 + Nicotine + 2 Reduced flavin <=> 2 H2O + Formate + 3 H+ + Nornicotine + 2 Flavin
  unnamed reaction, rxn43589

Classes: Pyrrolidine, Piperidine and Pyridine Alkaloid Biosynthesis; Alkaloid Biosynthesis; Nitrogen-Containing Secondary Compound Biosynthesis; Secondary Metabolite Biosynthesis

Contains: N-methyl-Δ1-pyrrolinium cation biosynthesis; nicotine biosynthesis